Kinetic measurements of one enzymatic reaction
Cavia porcellus: morphine 6-dehydrogenase (EC 1.1.1.218). Source: Purification and characterization of guinea pig liver morphine 6-dehydrogenase (PMID 2580834).
  forward direction; tissue liver; rate law Michaelis-Menten; pH 9.7, 25 °C; Vmax/Km(Normorphine) 0.2567 katal M^-1 g^-1, concentration(NAD+) 0.001 M, Vmax 1.133e-05 katal g^-1, Km(Normorphine) 4.4e-05 M

Reaction: NAD+ + Normorphine <-> NADH + H+ + Normorphinone (SABIO-RK)